cis-vaccenic acid
Mus musculus, Comparative Toxicogenomics Database, MeSH C065593

Effects on cell and tissue processes:
- [Amiodarone affects fatty acid metabolic process] which results in decreased abundance of cis-vaccenic acid, in Serum (PMID 34259586)
